Regulon: fleQ regulon
Species: Pseudomonas aeruginosa PAO1
Database: Abasy Atlas
Regulator gene: PA1097, transcriptional regulator FleQ

Activated targets (17):
- flhB (PA1449), flagellar biosynthesis protein FlhB: strong evidence
- flhA (PA1452), flagellar biosynthesis protein FlhA: strong evidence
- fliG (PA1102), flagellar motor switch protein G: strong evidence
- fliQ (PA1447), flagellar biosynthesis protein FliQ: strong evidence
- fliP (PA1446), flagellar biosynthesis protein FliP: strong evidence
- fliR (PA1448), flagellar biosynthesis protein FliR: strong evidence
- fliO (PA1445), flagellar protein FliO: strong evidence
- fliN (PA1444), flagellar motor switch protein: strong evidence
- fliI (PA1104), flagellum-specific ATP synthase: strong evidence
- fliJ (PA1105), flagellar biosynthesis chaperone: strong evidence
- fliE (PA1100), flagellar hook-basal body protein FliE: strong evidence
- fliD (PA1094), flagellar capping protein FliD: strong evidence
- fliF (PA1101), flagellar MS-ring protein: strong evidence
- fliM (PA1443), flagellar motor switch protein FliM: strong evidence
- fliL (PA1442), flagellar basal body protein FliL: strong evidence
- fleS (PA1098), two-component sensor: strong evidence
- fleR (PA1099), two-component response regulator: strong evidence

Repressed targets (3):
- pelB (PA3063), protein PelB: strong evidence
- phoA2 (PA0688), ABC transporter: strong evidence
- fur (PA4764), ferric uptake regulation protein: strong evidence

Targets with both effects (1):
- pelA (PA3064), PelA protein: strong evidence

Targets with no stated sign (62):
- PA3836, hypothetical protein: strong evidence
- PA3835, hypothetical protein: strong evidence
- phzC1 (PA4212), phenazine biosynthesis protein PhzC: strong evidence
- PA4080, response regulator: strong evidence
- PA0042, hypothetical protein: strong evidence
- PA5087, hypothetical protein: strong evidence
- PA4139, hypothetical protein: strong evidence
- PA5446, hypothetical protein: strong evidence
- nuoA2 (PA2637), NADH dehydrogenase subunit A: strong evidence
- wbpE (PA3155), UDP-2-acetamido-2-dideoxy-d-ribo-hex-3-uluronic acid transaminase WbpE: strong evidence
- PA0981, hypothetical protein: strong evidence
- PA2373, hypothetical protein: strong evidence
- wbpJ (PA3147), glycosyl transferase WbpJ: strong evidence
- phzD1 (PA4213), phenazine biosynthesis protein PhzD: strong evidence
- PA2569, hypothetical protein: strong evidence
- aprA (PA1249), alkaline metalloproteinase: strong evidence
- hisF2 (PA3151), imidazole glycerol phosphate synthase subunit HisF: strong evidence
- pys2 (PA1150), pyocin S2: strong evidence
- phzF2 (PA4215), phenazine biosynthesis protein: strong evidence
- phzB1 (PA4211), phenazine biosynthesis protein: strong evidence
- wbpA (PA3159), UDP-N-acetyl-d-glucosamine 6-dehydrogenase: strong evidence
- phzE1 (PA4214), phenazine biosynthesis protein PhzE: strong evidence
- PA2461, hypothetical protein: strong evidence
- PA5546, hypothetical protein: strong evidence
- PA0959, hypothetical protein: strong evidence
- mrcA (PA5045), penicillin-binding protein 1A: strong evidence
- PA3489, electron transport complex subunit A: strong evidence
- acpP1 (PA2966), acyl carrier protein: strong evidence
- arcD (PA5170), arginine/ornithine antiporter: strong evidence
- wzy (PA3154), B-band O-antigen polymerase: strong evidence
- PA2793, hypothetical protein: strong evidence
- tyrS2 (PA0668), tyrosyl-tRNA synthetase: strong evidence
- PA3047, D-alanyl-D-alanine carboxypeptidase: strong evidence
- PA3045, two-component response regulator: strong evidence
- PA0041a, transposase: strong evidence
- oprI (PA2853), outer membrane lipoprotein OprI: strong evidence
- PA0172, hypothetical protein: strong evidence
- PA3866, pyocin protein: strong evidence
- PA0643, hypothetical protein: strong evidence
- rpoC (PA4269), DNA-directed RNA polymerase subunit beta': strong evidence
- phzA1 (PA4210), phenazine biosynthesis protein: strong evidence
- PA3291, hypothetical protein: strong evidence
- cupC3 (PA0994), usher CupC3: strong evidence
- wzz (PA3160), O-antigen chain length regulator: strong evidence
- PA4523, hypothetical protein: strong evidence
- fimV (PA3115), Motility protein FimV: strong evidence
- phzG1 (PA4216), pyridoxamine 5'-phosphate oxidase: strong evidence
- PA1372, hypothetical protein: strong evidence
- dusA (PA2795), tRNA-dihydrouridine synthase A: strong evidence
- PA1370, hypothetical protein: strong evidence
- PA1371, hypothetical protein: strong evidence
- clpP2 (PA3326), ATP-dependent Clp protease proteolytic subunit: strong evidence
- PA0986, hypothetical protein: strong evidence
- PA3290, hypothetical protein: strong evidence
- PA2226, hypothetical protein: strong evidence
- PA0499, pili assembly chaperone: strong evidence
- PA2223, hypothetical protein: strong evidence
- PA4087, hypothetical protein: strong evidence
- imm2 (PA1151), pyocin S2 immunity protein: strong evidence
- clpS (PA2621), hypothetical protein: strong evidence
- pslA (PA2231), protein PslA: strong evidence
- PA0718, hypothetical protein: strong evidence
